AMP biosynthesis via salvage pathway in Shigella boydii serotype 4 (strain Sb227)

Class: Purine metabolism

Sub-pathway: AMP from ADP
Step 1 of 1: Adenylate kinase, gene adk (SBO_0374), UniProt Q325C2, EC 2.7.4.3
  AMP + ATP = 2 ADP [RHEA:12973]
  Location: Cytoplasm
  Evidence for the pathway: by sequence model

Sub-pathway: AMP from adenine
Step 1 of 1: Adenine phosphoribosyltransferase, gene apt (SBO_0369), UniProt Q325C7, EC 2.4.2.7
  AMP + diphosphate = 5-phospho-alpha-D-ribose 1-diphosphate + adenine [RHEA:16609]
  Location: Cytoplasm
  Evidence for the pathway: by sequence model
